Rho GDP-dissociation inhibitor 1 (gene ARHGDIA, UniProt P52565, HMDBP01786, locus 17q25.3); also called Rho GDI 1, Rho-GDI alpha

Organism: Homo sapiens
Location: Cytoplasm
General function: Involved in GTPase activator activity
Specific function: Regulates the GDP/GTP exchange reaction of the Rho proteins by inhibiting the dissociation of GDP from them, and the subsequent binding of GTP to them
Domains: Rho_GDI (PF02115)

Associated metabolites:
Guanosine triphosphate; Guanosine diphosphate

Gene Ontology:
Component: cytoplasm; intracellular part; cell part
Function: enzyme regulator activity; rho gdp-dissociation inhibitor activity; gtpase regulator activity; gdp-dissociation inhibitor activity; small gtpase regulator activity; nucleoside-triphosphatase regulator activity

References:
PMID 14702039, PMID 15489334, PMID 19608861, PMID 16916647, PMID 19413330, PMID 8504089, PMID 8262133, PMID 9195882